SVIL
Type: protein
Organism: Homo sapiens
Identifier: O95425
Protein name: Supervillin

Curated causal relations that act on it:
PLK1 (Serine/threonine-protein kinase PLK1) up-regulates the activity of SVIL by phosphorylation at Ser238 (SFSGRDSsFTEVPRS).
  Evidence (PMID 23750008; Homo sapiens, HEK-293 cell): PLK1 phosphorylates Ser238 of SVIL, which can promote the localization of SVIL to the central spindle and association with PRC1. Expression of a PLK1 phosphorylation site mutant, S238A-SVIL, inhibited myosin II activation at the equatorial cortex and induced aberrant furrowing.